GGPS4, geranylgeranyl pyrophosphate synthase 4 (Arabidopsis thaliana)

Lipid-related gene in the LIPID MAPS Proteome Database (LMP010354). Gene ID 816379. UniProt Q9SLG2.

Synonyms: F24H14.2; geranylgeranyl pyrophosphate synthase 4; GGPS4
EC Number: 2.5.1.-
Summary: Encodes an endoplasmic reticulum-targeted geranylgeranyl pyrophosphate synthase
Catalytic Activity: (2E,6E)-farnesyl diphosphate + isopentenyl diphosphate = diphosphate + geranylgeranyl diphosphate.
Catalytic Activity: Dimethylallyl diphosphate + isopentenyl diphosphate = diphosphate + geranyl diphosphate.
Catalytic Activity: Geranyl diphosphate + isopentenyl diphosphate = diphosphate + (2E,6E)-farnesyl diphosphate.
Cofactor: Name=Mg(2+); Xref=ChEBI:CHEBI:18420; Evidence={ECO:0000250}; Note=Binds 3 Mg(2+) ions per subunit. {ECO:0000250};
Function: Catalyzes the trans-addition of the three molecules of IPP onto DMAPP to form geranylgeranyl pyrophosphate.
Pathway: Isoprenoid biosynthesis; farnesyl diphosphate biosynthesis; farnesyl diphosphate from geranyl diphosphate and isopentenyl diphosphate: step 1/1.
Pathway: Isoprenoid biosynthesis; geranyl diphosphate biosynthesis; geranyl diphosphate from dimethylallyl diphosphate and isopentenyl diphosphate: step 1/1.
Pathway: Isoprenoid biosynthesis; geranylgeranyl diphosphate biosynthesis; geranylgeranyl diphosphate from farnesyl diphosphate and isopentenyl diphosphate: step 1/1.
Similarity: Belongs to the FPP/GGPP synthase family. {ECO:0000305}.
Subcellular Location: Endoplasmic reticulum {ECO:0000269 PubMed:10759500}.
Subunit: Monomer. {ECO:0000250}.
Tissue Specificity: Faintly expressed in flowers. {ECO:0000269 PubMed:10759500}.
KEGG pathways: Biosynthesis of secondary metabolites; Metabolic pathways; Terpenoid backbone biosynthesis
GO function: dimethylallyltranstransferase activity (IEA); farnesyltranstransferase activity (IDA); geranyltranstransferase activity (IEA); metal ion binding (IEA)
GO process: carotenoid biosynthetic process (IEA); farnesyl diphosphate biosynthetic process (IEA); geranyl diphosphate biosynthetic process (IEA); geranylgeranyl diphosphate biosynthetic process (IEA); isoprenoid biosynthetic process (TAS)
GO component: endoplasmic reticulum (IDA)
Domains: Isoprenoid synthase domain; Polyprenyl synthetase; Polyprenyl synthetase-related